Text mining of the figure suggests these Homo sapiens genes: ACE2, TLR4, TLR8, TLR7, MTOR, IRF3, IRF7, IFNG, MAK, ZBP1, GSDMD

Caption: A cascade of events after SARS-CoV-2 infection starts with a few days time lag in which the virus replicates using a set of open frame genes in airway epithelial cells (). Then pneumocytes are invaded and huge amount of DAMPS are released (). After that innate immunity receptors recognize viral RNA and proinflammatory cytokines are produced using the NFkappaB signaling pathway. Pyroptosis is seen and proinflammatory cytokines build up an inflammatory response (). Then macrophages, monocytes and polymorphonuclear leukocyte are recruited and activated in the inflammatory environment and the next wave of cytokines surges. In severe COVID-19 cases as a result of emergency myelopoiesis dysfunctional mature neutrophils and HLADRlow monocytes appear in the blood (). In this complex situation the endothelial cell infection outcome contributes additionally to the inflammatory response. Endothelial damage leading to thrombolytic microangiopathy causes hypoxemia and malnutrition (). The mTOR pathway is activated, which ends up with NFkappaB and massive cytokine release (). Created in Biorender.com.
Paper: Cytokine Overproduction and Immune System Dysregulation in alloHSCT and COVID-19 Patients. Andrzej Lange, et al. Front Immunol. 2021;12:658896. PMC8206782, F3
Pathway figure: Cytokine Overproduction and Immune System Dysregulation in alloHSCT and COVID-19 Patients
